PrpR - Vibrionales
Vibrionales, RegPrecise 3

Biological process: Methylcitrate utilization
Effector: 2-methylcitrate
Regulator family: GntR/Others
Regulator type: Transcription factor
Regulation mode: repressor
Genomes: Vibrio vulnificus CMCP6 (6 genes); Vibrio parahaemolyticus RIMD 2210633 (6 genes); Vibrio cholerae O1 biovar eltor str. N16961 (6 genes); Photobacterium profundum SS9 (5 genes); Vibrio shilonii AK1 (6 genes); Vibrio splendidus LGP32 (6 genes); Vibrio harveyi ATCC BAA-1116 (6 genes)
Most common sites: ATTGTCGACAAT, ATTGTCGACACT, ATTGTTGACAGA, GTTGTCGACAAT, ATTGTAGACACT, AGTGTCGACAAT

Regulated gene orthologs, most conserved first:
- prpR (Propionate catabolism operon transcriptional regulator of GntR family): 7 of 7 genomes (VV1_2733, VP1649, VC1335, PBPRB0234, VSAK1_25705, VS_1342, VIBHAR_02398)
- prpB (Methylisocitrate lyase (EC 4.1.3.30)): 7 of 7 genomes (VV1_2732, VP1648, VC1336, PBPRB0235, VSAK1_25710, VS_1343, VIBHAR_02397)
- prpC (2-methylcitrate synthase (EC 2.3.3.5)): 7 of 7 genomes (VV1_2731, VP1647, VC1337, PBPRB0236, VSAK1_25715, VS_1344, VIBHAR_02396)
- prpE (Propionyl-CoA synthetase (EC 6.2.1.17)): 7 of 7 genomes (VV1_2728, VP1644, VC1340, PBPRB0238, VSAK1_25730, VS_1347, VIBHAR_02393)
- acnD (Aconitate hydratase, predicted 2-methylcitrate dehydratase FeS dependent (EC 4.2.1.79)): 6 of 7 genomes (VV1_2730, VP1646, VC1338, VSAK1_25720, VS_1345, VIBHAR_02395)
- prpF (Aconitase accessory protein PrpF): 6 of 7 genomes (VV1_2729, VP1645, VC1339, VSAK1_25725, VS_1346, VIBHAR_02394)
- prpD (2-methylcitrate dehydratase (EC 4.2.1.79)): 1 of 7 genomes (PBPRB0237)
